Type: chemical
Organism: Homo sapiens

Targets:
1. [this chemical] down-regulates the activity of TOP2A by chemical inhibition. PMID 20824055
2. [this chemical] down-regulates the activity of TOP2B by chemical inhibition. PMID 20824055

Regulator: idarubicin
Identifier: CHEBI:42068